LRP2: innate immunity interactions
Curated in InnateDB. Organism: Homo sapiens.

EGR1 interacts with LRP2 (physical association; LRP2 dna). chromatin immunoprecipitation assay, prostate cancer cell line, PMID 19032775
LRP2 interacts with LCN2 (physical association). surface plasmon resonance, PMID 15670845
ZFP41 interacts with LRP2 (physical association). anti tag coimmunoprecipitation, epithelial cell, embryonic kidney cell line, PMID 26186194